Relations of Homo sapiens PLA2G4E in HumanCyc, through Pathway Commons
These relations were computed from reaction records, so a cited paper may support only one of the underlying steps.

PLA2G4E catalyses a step that follows the step catalysed by CEPT1 [PMID 2925633, 9417066, 10092647, 10191259, 10336645, 10893425 and 11 more]; CHPT1; LPCAT1 [PMID 15944408, 16243729, 16704971, 16864775, 17182612, 18195019 and 4 more]; LPCAT2 [PMID 15944408, 16243729, 16704971, 16864775, 17182612, 18195019 and 4 more]; LPCAT3 [PMID 2925633, 9417066, 10092647, 10336645, 12359733, 15695510 and 16 more]; LPCAT4 [PMID 2925633, 9417066, 10092647, 10336645, 12359733, 15695510 and 16 more].
PLA2G4E catalyses a step that precedes the step catalysed by CLC; LGALS13; LPCAT1 [PMID 15944408, 16243729, 16704971, 16864775, 17182612, 18195019 and 4 more]; LPCAT2 [PMID 15944408, 16243729, 16704971, 16864775, 17182612, 18195019 and 4 more]; LPCAT3 [PMID 2925633, 9417066, 10092647, 10336645, 12359733, 15695510 and 16 more]; LPCAT4 [PMID 2925633, 9417066, 10092647, 10336645, 12359733, 15695510 and 16 more]; LYPLA1; LYPLA2; PLA2G15; PNPLA6.